Teichoic acid biosynthesis in Bacillus subtilis (strain 168)

Class: Cell wall biogenesis

Member: UDP-glucose 4-epimerase, gene galE (BSU38860), UniProt P55180, EC 5.1.3.2, 5.1.3.7
  UDP-alpha-D-glucose = UDP-alpha-D-galactose [RHEA:22168] PMID:14597172
  UDP-N-acetyl-alpha-D-glucosamine = UDP-N-acetyl-alpha-D-galactosamine [RHEA:20517] PMID:14597172, PMID:1906927
  Cofactors: NAD(+)
  Function: Catalyzes two distinct but analogous reactions: the reversible epimerization of UDP-glucose to UDP-galactose and the reversible epimerization of UDP-N-acetylglucosamine to UDP-N-acetylgalactosamine (PubMed:14597172). The enzyme is more efficient in catalyzing the interconversion between unacetylated than between corresponding N-acetylated substrates (PubMed:14597172). Essential for growth in media containing either glucose or galactose (PubMed:9555917). May protect the cell from the toxic effects of galactose and glucose or derivatives of both sugars (PubMed:9555917). Involved in the biosynthesis of teichoic acids via the formation of UDP-N-acetylgalactosamine (PubMed:14597172, PubMed:1906927). Influences cell division (PubMed:25954268).
  Evidence for the pathway: curator inference (PMID:14597172, PMID:1906927)
